Organism: Homo sapiens

Steps:

Step 1: Binding
Equation: G alpha s_GTP [plasma membrane] + adenylate cyclase [integral component of plasma membrane] -> adenylate cyclase:G alpha s_GTP [plasma membrane]
Where:
  G alpha s_GTP = complex of GTP, G alpha s
  G alpha s: any of GNAS
  adenylate cyclase: any of ADCY5, ADCY7, ADCY1, ADCY9, ADCY6, ADCY10, ADCY8, ADCY4, ADCY2, ADCY3
  adenylate cyclase:G alpha s_GTP = complex of adenylate cyclase, G alpha s_GTP
References, PMID: 14734786

Members (11): ADCY1, ADCY10, ADCY2, ADCY3, ADCY4, ADCY5, ADCY6, ADCY7, ADCY8, ADCY9, GNAS

Name of the pathway: Adenylate cyclase activation signaling ( GPCR signaling (pertussis toxin) )
INOH (Pathway Commons 12) P89; GO: activation of adenylate cyclase activity (GO:0007190)

References, PMID: 14734786